# 24,25-Epoxy-6alpha,16beta-dihydroxycycloartenol <=> Cycloastragenol
KEGG reaction R13803

## Equation
24,25-Epoxy-6alpha,16beta-dihydroxycycloartenol <=> Cycloastragenol

## Pathways
Biosynthesis of various plant secondary metabolites (map00999)

## Orthologs
K29320 (K29320)

## Comment
C-20 hydroxylation
multi-step reaction
unclear reaction

## References
Xu B et al. Total biosynthesis of the medicinal triterpenoid saponin astragalosides. Nat Plants 10:1826-1837 (2024) PMID:39433972
